Relations of Homo sapiens IL10RA in Comparative Toxicogenomics Database, through Pathway Commons
Gene-to-gene relations here were derived automatically, often by joining two papers through a shared chemical. They need not mean that one gene acts on the other.

IL10RA has its state changed by CXCL8 [PMID 25435355, 28238931]; HSPA1A [PMID 25435355, 31730894].
IL10RA is affected by (-)-demecolcine [PMID 23649840]; 15-acetyldeoxynivalenol [PMID 23792671]; 9-cis-retinoic acid [PMID 15982314, 28689802]; Arsenic [PMID 25304211]; N(alpha)-methyl-L-tryptophan [PMID 31054353]; N,N,N',N'-tetrakis(2-pyridylmethyl)ethylenediamine [PMID 19013360]; S-(1,2-dichlorovinyl)-L-cysteine [PMID 35811015]; Vincristine [PMID 23649840]; all-trans-4-oxoretinoic acid [PMID 15982314]; all-trans-retinoic acid [PMID 15982314, 33167477]; amiodarone [PMID 19774075]; aristolochic acid A [PMID 33212167]; benzene [PMID 15929907]; benzo[a]pyrene [PMID 25435355]; benzo[e]pyrene [PMID 30157460]; benzoates [PMID 29472718]; bis(2-chloroethyl) sulfide [PMID 16173061, 19778212, 33491125]; bis(2-ethylhexyl) phthalate [PMID 31163220]; butanal [PMID 26079696]; cisplatin [PMID 27594783]; copper(II) sulfate [PMID 19549813]; diuron [PMID 35967413]; ethyl methanesulfonate [PMID 23649840]; fluvastatin [PMID 16996129]; formaldehyde [PMID 23649840].
IL10RA is affected by hydroxychloroquine [PMID 28863153]; isotretinoin [PMID 15982314]; lipopolysaccharide [PMID 26582142, 31059760, 35811015]; methapyrilene [PMID 30157460]; methotrexate [PMID 28863153]; methyl methanesulfonate [PMID 23649840]; nickel atom [PMID 25583101]; paracetamol [PMID 26690555, 31059760]; pentanal [PMID 26079696]; raloxifene hydrochloride [PMID 16497877]; rotenone [PMID 29955902]; silicon dioxide [PMID 25895662]; sulfasalazine [PMID 28863153]; teriflunomide [PMID 10076546]; triclosan [PMID 30510588]; zoledronic acid [PMID 16996129].